A KEGG ortholog group

Functional classification:
* KEGG Orthology (KO) > Brite Hierarchies > Protein families: signaling and cellular processes > Transporters
* Transporters > Other transporters > Electrochemical potential-driven transporters

The ortholog described above: D-serine/D-alanine/glycine transporter
KEGG ortholog K11737
Symbol: cycA

Genes in model organisms:
* Escherichia coli K-12 MG1655: cycA
* Bacillus subtilis subsp. subtilis 168: ydgF, aapA
* Mycobacterium tuberculosis H37Rv: cycA

Cross-references:
* COG: COG1113
* TC: 2.A.3.1.7

References:
* Jack DL et al. The amino acid/polyamine/organocation (APC) superfamily of transporters specific for amino acids, polyamines and organocations. Microbiology 146 ( Pt 8):1797-814 (2000) PMID:10931886
* Ghrist AC and Stauffer GV. The Escherichia coli glycine transport system and its role in the regulation of the glycine cleavage enzyme system. Microbiology 141 ( Pt 1):133-40 (1995) PMID:7894704
